# N5-(cytidine 5'-diphosphoramidyl)-L-glutamine hydrolase
KEGG ortholog K23150
EC: 3.5.1.129

Reactions catalysed:
N5-(Cytidine 5'-diphosphoramidyl)-L-glutamine + H2O <=> Cytidine 5'-diphosphoramidate + L-Glutamate (R12251)

Functional classification:
KEGG Orthology (KO) > Brite Hierarchies > Protein families: metabolism > Peptidases and inhibitors
Enzymes > 3. Hydrolases > 3.5  Acting on carbon-nitrogen bonds, other than peptide bonds > 3.5.1  In linear amides > 3.5.1.129  N5-(cytidine 5'-diphosphoramidyl)-L-glutamine hydrolase
Peptidases and inhibitors > Cysteine peptidases > Family C26: gamma-glutamyl hydrolase family

Cross-references:
COG: COG2071

References:
Taylor ZW et al. Biosynthesis of Nucleoside Diphosphoramidates in Campylobacter jejuni. Biochemistry 56:6079-6082 (2017) PMID:29023101
